Reaction: Lipoyl-adenylate (MNXM1093288) + diphosphate (MNXM11) = (R)-lipoate (MNXM1371179) + ATP (MNXM3)
Not balanced or not checked.

The same reaction in each source database:
- BiGG: Diphosphate + Lipoyl-adenylate = ATP C10H12N5O13P3 + H+ + Lipoate
- BiGG: Diphosphate + Lipoyl-adenylate = ATP C10H12N5O13P3 + Lipoate

Names: Lipoate-ATP adenylate transferase; Lipoate protein ligase 1

Source identifiers: BiGG LIPATPT_1, BiGG LPL1
MetaNetX MNXR159198
